Reaction: Triglyceride + H2O = 1,2-Diacyl-sn-glycerol + Fatty acid
Not balanced or not checked.
Compounds:
- Triglyceride (MNXM732994; seedM:cpd11677), C6H5O6*3, charge 0, SMILES [*]C(=O)OCC(COC([*])=O)OC([*])=O
- H2O (WATER; mnx:WATER), H2O, charge 0, SMILES [H]O[H]
- 1,2-Diacyl-sn-glycerol (MNXM738572; seedM:cpd19004), C5H6O5*2, charge 0, SMILES [*]C(=O)OCC(CO)OC([*])=O
- Fatty acid (MNXM739622; seedM:cpd19000), CHO2*, charge 0, SMILES [*]C(=O)O[H]

The same reaction in each source database:
- ModelSEED: H2O + Triglyceride = H+ + Fatty acid + 1,2-Diacyl-sn-glycerol

Names: Triacylglycerol acylhydrolase; R02250; triacylglycerol lipase
EC numbers: 3.1.1.3 (triacylglycerol lipase)
Source identifiers: ModelSEED rxn15315
MetaNetX MNXR173287
